Disease: PIGM-congenital disorder of glycosylation
KEGG disease H01127
Category: Inherited metabolic disorder

PIGM-congenital disorder of glycosylation (PIGM-CDG) is an autosomal recessive disorder characterized by portal- and hepatic-vein thrombosis and epilepsy. Hypomorphic promoter mutation in PIGN causes this disorder.

Genes:
* PIGM (phosphatidylinositol glycan anchor biosynthesis class M)

Pathways:
* Glycosylphosphatidylinositol (GPI)-anchor biosynthesis (hsa00563)

Networks:
* GPI-anchor biosynthesis (nt06018)

Parent group:
* Inherited glycosylphosphatidylinositol deficiencies

Classification:
* Human diseases in ICD-11 classification > 05 Endocrine, nutritional or metabolic diseases > Metabolic disorders > Inborn errors of metabolism > 5C54  Inborn errors of glycosylation or other specified protein modification
* Pathway-based classification of diseases > Glycan/glycoprotein metabolism > nt06018  GPI-anchor biosynthesis

Cross-references:
* ICD-11: 5C54.Y
* MeSH: C537277
* OMIM: 610293

References:
* Almeida AM et al. Hypomorphic promoter mutation in PIGM causes inherited glycosylphosphatidylinositol deficiency. Nat Med 12:846-51 (2006) doi:10.1038/nm1410
* Almeida AM et al. Targeted therapy for inherited GPI deficiency. N Engl J Med 356:1641-7 (2007) doi:10.1056/NEJMoa063369
